MNXR111919: (2E,6E)-farnesyl-diphosphate diphosphate-lyase (alpha-humulene-forming)

Reaction: diphosphate + alpha-humulene = (2E,6E)-farnesyl diphosphate
Mass and charge balanced.
Compounds:
- diphosphate (MNXM11; chebi:33019), HO7P2, charge -3, SMILES [H]OP(=O)([O-])OP(=O)([O-])[O-]
- alpha-humulene (MNXM1364207; chebi:5768), C15H24, charge 0, SMILES C/C1=C\CC/C(C)=C/CC(C)(C)/C=C/C1
- (2E,6E)-farnesyl diphosphate (MNXM1363833; chebi:175763), C15H25O7P2, charge -3, SMILES CC(C)=CCC/C(C)=C/CC/C(C)=C/COP(=O)([O-])OP(=O)([O-])[O-]
EC numbers: 4.2.3.-; 4.2.3.104 (alpha-humulene synthase)

The same reaction in each source database:
- KEGG R08373 ((2E,6E)-farnesyl-diphosphate diphosphate-lyase (alpha-humulene-forming)): trans,trans-Farnesyl diphosphate <=> Humulene + Diphosphate
- MetaCyc RXN-8415: (2E,6E)-farnesyl diphosphate => alpha-humulene + diphosphate
- Rhea 31895: (2E,6E)-farnesyl diphosphate = alpha-humulene + diphosphate
- ModelSEED rxn12056 ((2E,6E)-farnesyl-diphosphate diphosphate-lyase (alpha-humulene-forming); R08373; alpha-humulene synthase): Farnesyldiphosphate = PPi + H+ + Humulene
